A biosynthetic gene cluster
Organism: Streptomyces sp. FXJ7.023 (NCBI taxon 579932)
Biosynthetic class: PKS
Locus: JX306680.1
Annotation: completeness unknown, quality questionable.

Genes, in cluster order
- AGC09469.1: LuxR. predicted role: regulatory
- AGC09470.1: MATE efflux family protein. predicted role: transport
- AGC09471.1: chloramphenicol acetyltransferase. predicted role: biosynthetic, additional
- AGC09472.1: crotonyl-CoA reductase/alcohol dehydrogenase. predicted role: biosynthetic, additional; domain order PKS_ER - PKS_KR - PKS_PP
- AGC09473.1: putative protein
- AGC09474.1: putative protein
- AGC09475.1: LobR1. predicted role: regulatory
- AGC09476.1: LobD8. predicted role: biosynthetic, additional; domains dTDP_sugar_isom
- AGC09477.1: LobD7. predicted role: biosynthetic, additional
- AGC09478.1: LobD6. predicted role: biosynthetic, additional; domains NTP_transf_3
- AGC09479.1: LobD5. predicted role: biosynthetic, additional; domain order NAD_binding_4
- AGC09480.1: LobD4. predicted role: biosynthetic; domains CaiA, Acyl-CoA_dh_N, Acyl-CoA_dh_M, Acyl-CoA_dh_1
- AGC09481.1: LobD3. predicted role: biosynthetic, additional; domains DegT_DnrJ_EryC1
- AGC09482.1: LobD2
- AGC09483.1: LobD1
- AGC09484.1: LobS1. predicted role: biosynthetic; domain order PKS_KS(Hybrid-KS) - PKS_AT - ACP - PKS_KS(Modular-KS) - PKS_AT - PKS_DH - PKS_KR - PKS_PP - PKS_KS(Modular-KS) - PKS_AT - PKS_DH - PKS_KR - ACP - PKS_KS(Modular-KS) - PKS_AT - PKS_DH - PKS_KR - PKS_PP - PKS_Docking_Cterm
- AGC09485.1: LobS2. predicted role: biosynthetic; domain order PKS_KS(Modular-KS) - PKS_AT - PKS_DH - PKS_KR - ACP - PKS_KS(Modular-KS) - PKS_AT - PKS_DH - PKS_KR - ACP - PKS_KS(Modular-KS) - PKS_AT - PKS_DH - PKS_KR - ACP - PKS_KS(Modular-KS) - PKS_AT - PKS_DH - PKS_KR - PKS_PP
- AGC09486.1: LobS3. predicted role: biosynthetic; domain order PKS_KS(Modular-KS) - PKS_AT - PKS_DH - PKS_KR - ACP - PKS_Docking_Cterm
- AGC09487.1: LobS5. predicted role: biosynthetic; domain order PKS_Docking_Nterm - PKS_KS(Modular-KS) - PKS_AT - PKS_KR - ACP
- AGC09488.1: LobA. predicted role: biosynthetic, additional
- AGC09489.1: LobB. predicted role: biosynthetic, additional; domains fabH
- AGC09490.1: LobC. predicted role: biosynthetic, additional; domain order FkbH
- AGC09491.1: LobC0. predicted role: biosynthetic, additional; domain order PP-binding
- AGC09492.1: LobE
- AGC09493.1: LobR2. predicted role: regulatory
- AGC09494.1: LobC4. predicted role: biosynthetic; domains MGT
- AGC09495.1: LobC3. predicted role: biosynthetic; domains MGT
- AGC09496.1: LobB3. predicted role: biosynthetic, additional
- AGC09497.1: LobB2. predicted role: biosynthetic, additional; domain order Thioesterase
- AGC09498.1: LobB1
- AGC09499.1: LobS4. predicted role: biosynthetic; domain order PKS_Docking_Nterm - PKS_KS(Modular-KS) - PKS_AT - PKS_DH - PKS_ER - PKS_KR - PKS_PP - PKS_KS(Modular-KS) - PKS_AT - PKS_DH - PKS_KR - ACP
- AGC09500.1: LobA0. predicted role: biosynthetic; domains MGT
- AGC09501.1: LobA9. predicted role: biosynthetic, additional
- AGC09502.1: LobA8. predicted role: biosynthetic, additional; domain order Aminotran_5
- AGC09503.1: LobA7
- AGC09504.1: LobA6. predicted role: biosynthetic, additional
- AGC09505.1: LobA5. predicted role: biosynthetic, additional; domains p450
- AGC09506.1: LobA4. predicted role: transport
- AGC09507.1: LobR3. predicted role: regulatory
- AGC09508.1: LobA3
- AGC09509.1: LobA2. predicted role: biosynthetic; domains MGT
- AGC09510.1: TetR regulator. predicted role: regulatory
- AGC09511.1: cysteine synthase. predicted role: biosynthetic, additional; domains PALP, ATP-grasp_3
- AGC09512.1: TetR family transcriptional regulator. predicted role: regulatory
- AGC09513.1: LuxR family transcriptional regulator. predicted role: regulatory
- AGC09514.1: LuxR family transcriptional regulator. predicted role: regulatory
- AGC09515.1: FAD dependent halogenase. predicted role: biosynthetic, additional; domains Trp_halogenase
- AGC09516.1: conserved hypothetical protein
- AGC09517.1: argininosuccinate lyase/adenylosuccinate lyase. predicted role: biosynthetic, additional
- AGC09518.1: hybrid PKS-NRPS protein. predicted role: biosynthetic, additional; domain order Condensation_LCL - PCP
- AGC09519.1: AMP-dependent synthetase/ligase. predicted role: biosynthetic; domain order AMP-binding - PCP - TauD
- AGC09520.1: scyllo-inosamine-4-phosphate amidinotransferase. predicted role: biosynthetic, additional; domains pgm_amidino
- AGC09521.1: aminotransferase. predicted role: biosynthetic, additional; domain order Aminotran_1_2
- AGC09522.1: enoyl-CoA hydratase. predicted role: biosynthetic, additional; domain order ECH
- AGC09523.1: enoyl-CoA hydratase. predicted role: biosynthetic, additional; domain order ECH
- AGC09524.1: chalcone/stilbene synthase domain protein. predicted role: biosynthetic; domains Chal_sti_synt_N, Chal_sti_synt_C
- AGC09525.1: dioxygenase. predicted role: biosynthetic, additional; domain order TauD
- AGC09526.1: glycolipid sulfotransferase
- AGC09527.1: cytochrome P450. predicted role: biosynthetic, additional; domains p450
- AGC09528.1: NRPS. predicted role: biosynthetic; domain order AMP-binding - PCP - Condensation_LCL - AMP-binding - PCP - Condensation_LCL - AMP-binding

References: PMID 27005505

This cluster makes lobophorin A (MIBiG BGC0001183).

Compounds
- lobophorin A: C61H92N2O19, 1156.6294 Da; SMILES C[C@H]1C[C@@H]([C@@H]([C@@H]2[C@@H]1[C@]3([C@@H](C=C2)/C(=C\C[C@@H](/C(=C\[C@@H]4C=C([C@@H](C[C@@]45C(=O)C(=C3O)C(=O)O5)C)CO)/C)O[C@H]6C[C@]([C@H]([C@H](O6)C)NC(=O)OC)(C)N)/C)C)O[C@H]7C[C@H]([C@H]([C@@H](O7)C)O)O[C@H]8C[C@H]([C@H]([C@@H](O8)C)O[C@@H]9C[C@H]([C@H]([C@@H](O9)C)OC)O)O)C; bioactivity: antibacterial; database ids pubchem:100983786